AAC1 (SGD:S000004660)
Organism: Saccharomyces cerevisiae S288C
Type: Gene Ontology causal activity model

Annotated activities:
- AAC1 has ATP:ADP antiporter activity [direct assay: PMID 2167309]
- AAC1 acts in mitochondrial transport [genetic interaction: PMID 2167309]
- AAC1 acts in aerobic respiration [genetic interaction: PMID 2167309]
- AAC1 acts in heme biosynthetic process [genetic interaction: PMID 18728780]
- AAC1 acts in heme transport [mutant phenotype: PMID 18728780]
Other statements:
- AAC1 (located in mitochondrial inner membrane) [direct assay: PMID 12740376]
- AAC1 (located in mitochondrion) [high throughput direct assay: PMID 16823961]